A KEGG ortholog group

Reactions catalysed
Oxygen + 4 Fe2+ + 4 H+ <=> 4 Fe3+ + 2 H2O (R00078)

Pathways
Porphyrin metabolism (map00860)
Ferroptosis (map04216)

Functional classification
Enzymes > 1. Oxidoreductases > 1.16  Oxidizing metal ions > 1.16.3  With oxygen as acceptor > 1.16.3.1  ferroxidase

This ortholog is ferritin, mitochondrial.
KEGG ortholog K18495
Symbol: FTMT
EC: 1.16.3.1

Genes in model organisms
Homo sapiens (human): FTMT
Mus musculus (house mouse): Ftmt
Rattus norvegicus (rat): Ftmt

References
Levi S et al. A human mitochondrial ferritin encoded by an intronless gene. J Biol Chem 276:24437-40 (2001) doi:10.1074/jbc.C100141200
